Organism: Homo sapiens
Source: CancerGeneCensus, mutation type

Members (7):
1. ATP1A1, FLT3, IL7R, KIT, MUC4, POLR2A, STAT3

Category: Mis;O